MNXR197224: reaction in the MetaNetX namespace

Reaction: 2-hydroxycyclohepta-1,4,6-triene-1-carboxylate (MNXM1368252) + H(+) (MNXM1) + CoA (MNXM727276) = 2-hydroxycyclohepta-1,4,6-triene-1-carboxyl-CoA (MNXM148626) + H2O (WATER)
Mass and charge balanced.
Compounds:
- 2-hydroxycyclohepta-1,4,6-triene-1-carboxylate (MNXM1368252; metacycM:CPD0-2559), C8H7O3, charge -1, SMILES O=C([O-])C1=C(O)CC=CC=C1
- H(+) (MNXM1; mnx:PROTON), H, charge 1, SMILES [H+]
- CoA (MNXM727276; chebi:57287), C21H32N7O16P3S, charge -4, SMILES CC(C)(COP(=O)([O-])OP(=O)([O-])OC[C@H]1O[C@@H](N2C=NC3=C2N=CN=C3N)[C@H](O)[C@@H]1OP(=O)([O-])[O-])[C@@H](O)C(=O)NCCC(=O)NCCS
- 2-hydroxycyclohepta-1,4,6-triene-1-carboxyl-CoA (MNXM148626; metacycM:CPD0-2558), C29H38N7O18P3S, charge -4, SMILES CC(C)(COP(=O)([O-])OP(=O)([O-])OC[C@H]1O[C@@H](N2C=NC3=C2N=CN=C3N)[C@H](O)[C@@H]1OP(=O)([O-])[O-])[C@@H](O)C(=O)NCCC(=O)NCCSC(=O)C1=C(O)CC=CC=C1
- H2O (WATER; mnx:WATER), H2O, charge 0, SMILES [H]O[H]
EC numbers: 3.1.2

The same reaction in each source database:
- MetaCyc RXN0-7103: 2-hydroxycyclohepta-1,4,6-triene-1-carboxyl-CoA + H2O => 2-hydroxycyclohepta-1,4,6-triene-1-carboxylate + coenzyme A + H+
